Organism: Homo sapiens

Regulation collected from pathway and interaction resources:
1. IKBKE (Inhibitor of nuclear factor kappa-B kinase subunit epsilon) acts on [this gene product] [HINT, PhosphoPoint, SPIKE; PMID 14743216, 17353931, 17145710]
2. MAP3K7 (Mitogen-activated protein kinase kinase kinase 7) acts on [this gene product] [Lit-BM-17, PhosphoPoint, SPIKE; PMID 14743216, 25241761, 17145710]
3. MAP3K14 (Mitogen-activated protein kinase kinase kinase 14) acts on [this gene product] [PhosphoPoint, SPIKE; PMID 14743216, 17145710]
4. MAP3K3 (Mitogen-activated protein kinase kinase kinase 3) acts on [this gene product] [PhosphoPoint, SPIKE; PMID 14743216, 17145710]
5. RIPK3 (Receptor-interacting serine/threonine-protein kinase 3) acts on [this gene product] [PhosphoPoint, SPIKE; PMID 14743216, 17145710]
6. TBK1 (Serine/threonine-protein kinase TBK1) acts on [this gene product] [PhosphoPoint, SPIKE; PMID 14743216, 17145710]
7. MAP3K8 (Mitogen-activated protein kinase kinase kinase 8) acts on [this gene product] [PhosphoPoint, SPIKE; PMID 17145710]
8. MYC (Myc proto-oncogene protein) activates [this gene product] [SPIKE; PMID 17093053]
9. PLK1 (Serine/threonine-protein kinase PLK1) acts on [this gene product] [PhosphoSite, RLIMS-P, Sparser, iPTMnet; PMID 26201077]
10. Signalling regulators without a cited paper, each activates [this gene product]: BMPR1A, STK16, TESK2, TGFBR2 [PhosphoNetworks, Wang]; CDK4, CDK6, DYRK4, FRK, MAP2K6, MAPK9, MAPKAPK5, PTK2B, RPS6KA2, RPS6KA4, STK17A [Wang]
11. AR (Androgen receptor) regulates transcription of [this gene product] [HTRIdb; PMID 20610535]
12. EHF (ETS homologous factor) induces transcription of [this gene product] [ExTRI, NTNU.Curated; PMID 21617703]
13. FOXP3 (Forkhead box protein P3) regulates transcription of [this gene product] [HTRIdb; PMID 20554955]
14. Phosphorylation at Thr239 by PLK1 [PhosphoSite, RLIMS-P, Sparser; PMID 26201077]
15. Binding partners, no direction known: ACTL6A [HINT, HPRD, SPIKE; PMID 12963728, 16230350, 33961781, 35271311, 11839798, 17145710]; ACTR6 [HINT, SPIKE; PMID 16230350, 30337683, 33961781, 35271311, 38331872, 17145710]; ACTR8 [HINT, SPIKE; PMID 16230350, 33961781, 17145710]; CEP126 [HPRD, SPIKE; PMID 16169070, 17145710]; DMAP1 [HINT, InnateDB, SPIKE; PMID 16230350, 33961781, 14966270, 17145710]; DPCD [HINT, IntAct, SPIKE; PMID 17353931, 33961781, 35271311]; ECD [HINT, IntAct; PMID 26711270, 33961781]; EPC1 [HINT, SPIKE; PMID 16230350, 27153538, 33961781, 17145710]; EPS8 [Cui2007, Wang]; ING3 [HINT, InnateDB; PMID 14966270, 26496610, 33961781, 35271311]; INO80 [HINT, SPIKE; PMID 16230350, 29643506, 33961781, 35271311, 17145710]; INO80B [HINT, SPIKE; PMID 16230350, 29643506, 33961781, 17145710]; INO80E [HINT, SPIKE; PMID 16230350, 18922472, 21303910, 27939641, 33961781, 17145710]; KAT5 [BioGRID, HINT, InnateDB, IntAct, SPIKE; PMID 37075745, 10966108, 15829968, 16230350, 18087039, 33961781, 35271311, 14966270, 11188926, 17145710]; LEF1 [KEGG, Wang]; MCRS1 [HINT, SPIKE; PMID 16230350, 33961781, 17145710]; MRGBP [HINT, HPRD, SPIKE; PMID 12963728, 15647280, 16230350, 33961781, 17145710]; [this gene product] [HINT, InnateDB; PMID 11080158, 16014379, 17060327, 18087039, 29323271, 29643506, 33205750, 34951455, 38331872]; RUVBL2 [BioGRID, HINT, HPRD, HuRI, InnateDB, IntAct, Lit-BM-17, SPIKE; PMID 10524211, 17157868, 25636407, 10966108, 11080158, 16014379, 16230350, 17353931, 17636026, 18087039, 18358808, 20371770, 21933716, 29323271, 29643506, 29662061, 30337683, 31049401, 32376767, 33205750, 33961781, 34233195, 34951455, 35271311, 38331872, 20211142, 25416956, 29892012, 32296183, 17643375, 17721549, 19433865, 20603076, 17145710]; TBP [CancerCellMap, Cui2007, HINT, HPRD, InnateDB, Wang; PMID 9843967, 11080158]; VPS72 [HINT, IntAct, SPIKE; PMID 15647280, 16230350, 33961781, 35271311, 38331872, 17145710]; WDCP [HINT, IntAct, SPIKE; PMID 17353931, 33961781, 35271311]; YEATS4 [HINT, SPIKE; PMID 16230350, 26496610, 33961781, 35271311, 17145710]; YY1 [HINT, IntAct; PMID 18026119, 24990942, 33961781, 35271311]; ZNHIT1 [HINT, SPIKE; PMID 15647280, 16230350, 33961781, 35271311, 38331872, 17145710]; ZNHIT2 [HINT, HuRI, IntAct; PMID 28515276, 33961781, 32296183]

Intercellular roles and location: intracellular

Target: RUVBL1
Identifier: Q9Y265
Protein name: RuvB-like 1